Quinethazone (JAN/INN)
KEGG drug D00461
Also called: Hydromox (TN)

Properties:
Formula: C10H12ClN3O3S
Exact mass: 289.0288
Mol weight: 289.74

Efficacy:
Diuretic, Na+-Cl- symport inhibitor

Targets:
SLC12A3 (TSC)
SLC12A1 (NKCC2)

Class:
Cardiovascular agent
DG03231  Antihypertensive
DG02992  Thiazide related diuretic
DG01690  Sulfonamide diuretic
DG02992  Thiazide related diuretic

Classification:
Anatomical Therapeutic Chemical (ATC) classification > C CARDIOVASCULAR SYSTEM > C03 DIURETICS > C03B LOW-CEILING DIURETICS, EXCL. THIAZIDES > C03BA Sulfonamides, plain > C03BA02 Quinethazone
Drug groups > Cardiovascular agent > DG03231  Antihypertensive > DG02992  Thiazide related diuretic
Drug groups > Cardiovascular agent > DG01690  Sulfonamide diuretic > DG02992  Thiazide related diuretic
Target-based classification of drugs > Transporters > Solute carrier family > SLC12 > SLC12A1 (NKCC2)
Target-based classification of drugs > Transporters > Solute carrier family > SLC12 > SLC12A3 (TSC)

Comment:
Sulfonamide derivative
Same as: C07342
ATC code: C03BA02

Cross-references:
CAS: 73-49-4
PubChem: 7847527
LigandBox: D00461
NIKKAJI: J1.429J
